Curated chemical-gene interactions, Comparative Toxicogenomics Database (part 4 of 6)
Organism: Mus musculus

- [Dietary Fats co-treated with the compound] results in increased activity of CYP2B19 protein (PMID 29688711)
- [Dietary Fats co-treated with the compound] results in increased activity of CYP2C54 protein (PMID 29688711)
- [Dietary Fats co-treated with the compound] results in decreased activity of CYP2C70 protein (PMID 29688711)
- [Dietary Fats co-treated with the compound] results in increased activity of CYP2D10 protein (PMID 29688711)
- [Dietary Fats co-treated with the compound] results in increased activity of CYP2D26 protein (PMID 29688711)
- [Dietary Fats co-treated with the compound] results in increased activity of CYP2D9 protein (PMID 29688711)
- [Dietary Fats co-treated with the compound] results in increased activity of CYP2E1 protein (PMID 29688711)
- [Dietary Fats co-treated with the compound] affects the activity of CYP2F2 protein (PMID 29688711)
- [Dietary Fats co-treated with the compound] results in increased activity of CYP2S1 protein (PMID 29688711)
- [Dietary Fats co-treated with the compound] affects the activity of CYP39A1 protein (PMID 29688711)
- [Dietary Fats co-treated with the compound] results in decreased activity of CYP3A11 protein (PMID 29688711)
- [Dietary Fats co-treated with the compound] results in increased activity of CYP3A13 protein (PMID 29688711)
- [Dietary Fats co-treated with the compound] results in increased activity of CYP4B1 protein (PMID 29688711)
- [Dietary Fats co-treated with the compound] results in decreased activity of CYP51 protein (PMID 29688711)
- [Dietary Fats co-treated with the compound] results in increased activity of CYP8B1 protein (PMID 29688711)
- [the compound co-treated with RAF protein] results in increased expression of DBP mRNA (PMID 38245882)
- [the compound co-treated with RAF protein] results in decreased expression of DCDC2A mRNA (PMID 38245882)
- [the compound co-treated with RAF protein] results in increased expression of DLK1 mRNA (PMID 38245882)
- NFE2L2 protein inhibits the reaction [the compound affects the expression of DMBT1 mRNA] (PMID 20133372)
- [the compound co-treated with RAF protein] results in increased expression of DMKN mRNA (PMID 38245882)
- [the compound co-treated with RAF protein] results in decreased expression of DMPK mRNA (PMID 38245882)
- [the compound co-treated with RAF protein] results in decreased expression of DUSP10 mRNA (PMID 38245882)
- METTL3 protein affects the reaction [the compound results in decreased expression of DUSP2 protein] (PMID 33660100)
- [the compound co-treated with RAF protein] results in increased expression of DUSP5 mRNA (PMID 38245882)
- the compound results in increased expression of and results in increased secretion of EGF protein (PMID 26609137)
- 2-(2-amino-3-methoxyphenyl)-4H-1-benzopyran-4-one inhibits the reaction [Particulate Matter promotes the reaction [the compound results in increased expression of EGR1 mRNA]] (PMID 22178768)
- 2-(2-amino-3-methoxyphenyl)-4H-1-benzopyran-4-one inhibits the reaction [the compound promotes the reaction [Particulate Matter results in increased expression of EGR1 mRNA]] (PMID 22178768)
- 2-(2-amino-3-methoxyphenyl)-4H-1-benzopyran-4-one inhibits the reaction [the compound results in increased expression of EGR1 mRNA] (PMID 22178768)
- EGR1 protein affects the reaction [Particulate Matter promotes the reaction [the compound results in increased expression of IL6 mRNA]] (PMID 22178768)
- EGR1 protein affects the reaction [the compound promotes the reaction [Particulate Matter results in increased expression of IL6 mRNA]] (PMID 22178768)
- EGR1 protein affects the reaction [the compound results in increased expression of IL6 mRNA] (PMID 22178768)
- Particulate Matter promotes the reaction [the compound results in increased expression of EGR1 mRNA] (PMID 22178768)
- Particulate Matter promotes the reaction [the compound results in increased expression of EGR1 protein] (PMID 22178768)
- SB 203580 inhibits the reaction [Particulate Matter promotes the reaction [the compound results in increased expression of EGR1 mRNA]] (PMID 22178768)
- SB 203580 inhibits the reaction [the compound promotes the reaction [Particulate Matter results in increased expression of EGR1 mRNA]] (PMID 22178768)
- SB 203580 inhibits the reaction [the compound results in increased expression of EGR1 mRNA] (PMID 22178768)
- the compound promotes the reaction [Particulate Matter results in increased expression of EGR1 mRNA] (PMID 22178768)
- the compound promotes the reaction [Particulate Matter results in increased expression of EGR1 protein] (PMID 22178768)
- Acetylcysteine promotes the reaction [the compound results in increased expression of EI24 mRNA] (PMID 16137721)
- NFE2L2 protein affects the reaction [the compound affects the expression of ELF3 mRNA] (PMID 20133372)
- METTL3 protein affects the reaction [the compound results in decreased expression of ELN protein] (PMID 33660100)
- TGFB1 protein promotes the reaction [the compound results in increased expression of ELN mRNA] (PMID 22761892)
- the compound promotes the reaction [TGFB1 protein results in increased expression of ELN mRNA] (PMID 22761892)
- [the compound co-treated with RAF protein] results in decreased expression of ENY2 mRNA (PMID 38245882)
- [the compound co-treated with RAF protein] results in increased expression of EREG mRNA (PMID 38245882)
- andrographolide inhibits the reaction [the compound results in increased expression of EZH2 protein] (PMID 31128153)
- [the compound co-treated with RAF protein] results in increased expression of FETUB mRNA (PMID 38245882)
- [the compound co-treated with RAF protein] results in increased expression of FGG mRNA (PMID 38245882)
- FHL1 protein affects the reaction [the compound results in increased expression of IL1B protein] (PMID 33872746)
- FHL1 protein affects the reaction [the compound results in increased expression of LDB3 protein] (PMID 33872746)
- FHL1 protein affects the reaction [the compound results in increased expression of MYBPC2 protein] (PMID 33872746)
- FHL1 protein affects the reaction [the compound results in increased expression of MYOD1 protein] (PMID 33872746)
- FHL1 protein affects the reaction [the compound results in increased expression of NLRP3 protein] (PMID 33872746)
- FHL1 protein affects the reaction [the compound results in increased expression of P2RX7 protein] (PMID 33872746)
- FHL1 protein affects the reaction [the compound results in increased expression of PYCARD protein] (PMID 33872746)
- the compound affects the reaction [FHL1 protein affects the expression of IL1B protein] (PMID 33872746)
- the compound affects the reaction [FHL1 protein affects the expression of LDB3 protein] (PMID 33872746)
- the compound affects the reaction [FHL1 protein affects the expression of MYBPC2 protein] (PMID 33872746)
- the compound affects the reaction [FHL1 protein affects the expression of MYOD1 protein] (PMID 33872746)
- the compound affects the reaction [FHL1 protein affects the expression of NLRP3 protein] (PMID 33872746)
- the compound affects the reaction [FHL1 protein affects the expression of P2RX7 protein] (PMID 33872746)
- the compound affects the reaction [FHL1 protein affects the expression of PYCARD protein] (PMID 33872746)
- Acetylcysteine inhibits the reaction [the compound results in increased expression of FOS mRNA] (PMID 16137721)
- Curcumin inhibits the reaction [the compound results in increased phosphorylation of FOS protein] (PMID 26191140)
- FOXO3 protein inhibits the reaction [SRT1720 inhibits the reaction [the compound results in increased abundance of 4-hydroxy-2-nonenal]] (PMID 24633890)
- FOXO3 protein inhibits the reaction [SRT1720 inhibits the reaction [the compound results in increased abundance of Malondialdehyde]] (PMID 24633890)
- [Acetaminophen co-treated with the compound] results in increased expression of GCLC mRNA (PMID 26452297)
- [Vehicle Emissions analog co-treated with Coal Tar analog co-treated with the compound analog] results in increased expression of GCLC mRNA (PMID 22935520)
- NFE2L2 protein promotes the reaction [the compound affects the expression of GCLM mRNA] (PMID 20133372)
- [the compound co-treated with RAF protein] results in increased expression of GCNT1 mRNA (PMID 38245882)
- [the compound co-treated with RAF protein] results in increased expression of GJB3 mRNA (PMID 38245882)
- [the compound co-treated with RAF protein] results in increased expression of GJB4 mRNA (PMID 38245882)
- [the compound co-treated with RAF protein] results in increased expression of GJB6 mRNA (PMID 38245882)
- [the compound co-treated with RAF protein] results in increased expression of GKN2 mRNA (PMID 38245882)
- [the compound co-treated with RAF protein] results in increased expression of GOLM1 mRNA (PMID 38245882)
- [the compound co-treated with RAF protein] results in increased expression of GPNMB mRNA (PMID 38245882)
- [the compound co-treated with RAF protein] results in decreased expression of GPR132 mRNA (PMID 38245882)
- NFE2L2 protein affects the reaction [the compound affects the expression of GPX2 mRNA] (PMID 20133372)
- [tempol co-treated with the compound] results in increased expression of GPX2 mRNA (PMID 32726580)
- tempol promotes the reaction [the compound results in increased expression of GPX2 protein] (PMID 32726580)
- andrographolide inhibits the reaction [[the compound results in increased abundance of Particulate Matter] which results in increased cleavage of GSDMD protein] (PMID 37987454)
- [the compound results in increased abundance of Particulate Matter] which results in increased expression of GSDMD protein (PMID 37987454)
- NFE2L2 protein affects the reaction [the compound affects the expression of GSR mRNA] (PMID 20133372)
- [Vehicle Emissions analog co-treated with Coal Tar analog co-treated with the compound analog] results in increased expression of GSTA1 mRNA (PMID 22935520)
- NFE2L2 protein promotes the reaction [the compound affects the expression of GSTA2 mRNA] (PMID 20133372)
- [Vehicle Emissions analog co-treated with Coal Tar analog co-treated with the compound analog] results in increased expression of GSTA2 mRNA (PMID 22935520)
- [Vehicle Emissions analog co-treated with Coal Tar analog co-treated with the compound analog] results in increased expression of GSTM5 mRNA (PMID 22935520)
- [Vehicle Emissions analog co-treated with Coal Tar analog co-treated with the compound analog] results in increased expression of GSTP1 mRNA (PMID 22935520)
- [Vehicle Emissions analog co-treated with Coal Tar analog co-treated with the compound analog] results in increased expression of GSTP2 mRNA (PMID 22935520)
- [the compound co-treated with RAF protein] results in increased expression of GZME mRNA (PMID 38245882)
- NFE2L2 protein promotes the reaction [the compound affects the expression of H2AC23 mRNA] (PMID 20133372)
- [the compound co-treated with RAF protein] results in increased expression of HGFAC mRNA (PMID 38245882)
- MIAT affects the reaction [the compound results in increased expression of HIF3A protein] (PMID 34953943)
- NFE2L2 protein inhibits the reaction [the compound affects the expression of HIPK3 mRNA] (PMID 20133372)
- [the compound co-treated with RAF protein] results in increased expression of HLF mRNA (PMID 38245882)
- Acetylcysteine inhibits the reaction [the compound analog results in increased expression of HMOX1 protein] (PMID 26169828)
- Acetylcysteine inhibits the reaction [the compound results in increased expression of HMOX1 mRNA] (PMID 16137721)
- Emodin promotes the reaction [the compound results in increased expression of HMOX1 mRNA] (PMID 26139382)
- Emodin promotes the reaction [the compound results in increased expression of HMOX1 protein] (PMID 26139382)
- Fatty Acids, Omega-3 inhibits the reaction [the compound results in increased expression of HMOX1 mRNA] (PMID 28115642)
- SIRT1 protein inhibits the reaction [the compound results in decreased expression of HMOX1 mRNA] (PMID 24633890)
- SRT1720 inhibits the reaction [the compound results in decreased expression of HMOX1 mRNA] (PMID 24633890)
- [tempol co-treated with the compound] results in increased expression of HMOX1 mRNA (PMID 32726580)
- [the compound co-treated with 3-(pyridin-3-ylsulfonyl)-5-(trifluoromethyl)-2H-chromen-2-one] results in increased expression of HMOX1 mRNA (PMID 28790194)
- andrographolide inhibits the reaction [the compound results in increased expression of HOTAIR mRNA] (PMID 31128153)
- [the compound co-treated with RAF protein] results in decreased expression of HSPH1 mRNA (PMID 38245882)
- [the compound co-treated with RAF protein] results in decreased expression of HTRA3 mRNA (PMID 38245882)
- methylamine inhibits the reaction [the compound results in decreased expression of IFNAR1 protein] (PMID 18722370)
- the compound inhibits the reaction [IFNB1 protein results in increased expression of STAT1 protein] (PMID 18722370)
- the compound inhibits the reaction [IFNG protein results in increased expression of STAT1 protein] (PMID 18722370)
- NFE2L2 protein promotes the reaction [the compound affects the expression of IGK mRNA] (PMID 20133372)
- [the compound co-treated with RAF protein] results in decreased expression of IGLC1 mRNA (PMID 38245882)
- NFE2L2 protein promotes the reaction [the compound affects the expression of IKBKG mRNA] (PMID 20133372)
- [chrysene co-treated with the compound] results in decreased expression of IL10 mRNA (PMID 33345606)
- [chrysene co-treated with the compound] results in decreased expression of IL10 protein (PMID 33345606)
- chrysene promotes the reaction [the compound results in decreased expression of IL10 mRNA] (PMID 33345606)
- chrysene promotes the reaction [the compound results in decreased expression of IL10 protein] (PMID 33345606)
- tempol inhibits the reaction [the compound results in decreased expression of IL10 mRNA] (PMID 32726580)
- [chrysene co-treated with the compound] results in increased expression of IL17A mRNA (PMID 33345606)
- [chrysene co-treated with the compound] results in increased expression of IL17A protein (PMID 33345606)
- chrysene promotes the reaction [the compound results in increased expression of IL17A mRNA] (PMID 33345606)
- chrysene promotes the reaction [the compound results in increased expression of IL17A protein] (PMID 33345606)
- NLRP10 gene mutant form inhibits the reaction [the compound results in increased expression of IL17A mRNA] (PMID 29501574)
- NLRP10 gene mutant form inhibits the reaction [the compound results in increased expression of IL17A protein] (PMID 29501574)
- tempol inhibits the reaction [the compound results in increased expression of IL17A mRNA] (PMID 32726580)
- [chrysene co-treated with the compound] results in increased expression of IL17F mRNA (PMID 33345606)
- [chrysene co-treated with the compound] results in increased expression of IL17F protein (PMID 33345606)
- chrysene promotes the reaction [the compound results in increased expression of IL17F mRNA] (PMID 33345606)
- chrysene promotes the reaction [the compound results in increased expression of IL17F protein] (PMID 33345606)
- NLRP10 gene mutant form inhibits the reaction [the compound results in increased expression of IL18 protein] (PMID 29501574)
- the compound results in increased expression of and results in increased secretion of IL18 protein (PMID 26609137)
- IL1A protein results in increased susceptibility to the compound (PMID 22163019)
- Acetylcysteine inhibits the reaction [the compound analog results in increased secretion of IL1B protein] (PMID 28814068)
- andrographolide inhibits the reaction [[the compound results in increased abundance of Particulate Matter] which results in increased secretion of IL1B protein] (PMID 37987454)
- Buthionine Sulfoximine promotes the reaction [the compound results in increased secretion of and results in increased expression of IL1B protein] (PMID 26149495)
- [chrysene co-treated with the compound] results in increased expression of IL1B mRNA (PMID 33345606)
- [chrysene co-treated with the compound] results in increased expression of IL1B protein (PMID 33345606)
- chrysene promotes the reaction [the compound results in increased expression of IL1B mRNA] (PMID 33345606)
- chrysene promotes the reaction [the compound results in increased expression of IL1B protein] (PMID 33345606)
- Emodin inhibits the reaction [the compound results in increased secretion of IL1B protein] (PMID 26139382)
- Glutathione deficiency promotes the reaction [the compound results in increased secretion of and results in increased expression of IL1B protein] (PMID 26149495)
- NLRP10 gene mutant form inhibits the reaction [the compound results in increased expression of IL1B protein] (PMID 29501574)
- tempol inhibits the reaction [the compound results in increased expression of IL1B mRNA] (PMID 32726580)
- the compound promotes the reaction [[Palmitates co-treated with Lipopolysaccharides] results in increased expression of IL1B protein] (PMID 29864471)
- the compound promotes the reaction [Palmitates results in increased expression of IL1B mRNA] (PMID 29864471)
- the compound promotes the reaction [Palmitates results in increased expression of IL1B protein] (PMID 29864471)
- [the compound results in increased abundance of Particulate Matter] which results in increased secretion of IL1B protein (PMID 37987454)
- the compound results in increased secretion of and results in increased expression of IL1B protein (PMID 26149495)
- tyrosyl-valyl-alanyl-aspartic acid fluoromethyl ketone analog inhibits the reaction [the compound analog results in increased secretion of IL1B protein] (PMID 28814068)
- NFE2L2 protein inhibits the reaction [the compound affects the expression of IL1R2 mRNA] (PMID 20133372)
- NLRP10 gene mutant form inhibits the reaction [the compound results in increased expression of IL23R mRNA] (PMID 29501574)
- NFE2L2 protein affects the reaction [the compound affects the expression of IL4RA mRNA] (PMID 20133372)
- andrographolide inhibits the reaction [[the compound results in increased abundance of Particulate Matter] which results in increased secretion of IL6 protein] (PMID 37987454)
- andrographolide inhibits the reaction [the compound results in increased expression of IL6 mRNA] (PMID 31128153)
- andrographolide inhibits the reaction [the compound results in increased secretion of IL6 protein] (PMID 31128153)
- [chrysene co-treated with the compound] results in increased expression of IL6 mRNA (PMID 33345606)
- [chrysene co-treated with the compound] results in increased expression of IL6 protein (PMID 33345606)
- chrysene promotes the reaction [the compound results in increased expression of IL6 mRNA] (PMID 33345606)
- chrysene promotes the reaction [the compound results in increased expression of IL6 protein] (PMID 33345606)
- Emodin inhibits the reaction [the compound results in increased secretion of IL6 protein] (PMID 26139382)
- MIAT affects the reaction [the compound results in increased expression of IL6 mRNA] (PMID 34953943)
- MIR150 mRNA inhibits the reaction [the compound results in increased expression of IL6 protein] (PMID 29205062)
- Particulate Matter promotes the reaction [the compound results in increased expression of IL6 mRNA] (PMID 22178768)
- Particulate Matter promotes the reaction [the compound results in increased expression of IL6 protein] (PMID 22178768)
- SB 203580 inhibits the reaction [Particulate Matter promotes the reaction [the compound results in increased expression of IL6 mRNA]] (PMID 22178768)
- SB 203580 inhibits the reaction [the compound promotes the reaction [Particulate Matter results in increased expression of IL6 mRNA]] (PMID 22178768)
- SB 203580 inhibits the reaction [the compound results in increased expression of IL6 mRNA] (PMID 22178768)
- tempol inhibits the reaction [the compound results in increased expression of IL6 mRNA] (PMID 32726580)
- the compound promotes the reaction [Particulate Matter results in increased expression of IL6 mRNA] (PMID 22178768)
- the compound promotes the reaction [Particulate Matter results in increased expression of IL6 protein] (PMID 22178768)
- [the compound results in increased abundance of Particulate Matter] which results in increased expression of IL6 protein (PMID 35787437)
- [the compound results in increased abundance of Particulate Matter] which results in increased secretion of IL6 protein (PMID 37987454)
- [the compound co-treated with RAF protein] results in increased expression of ITIH2 mRNA (PMID 38245882)
- [the compound co-treated with RAF protein] results in increased expression of ITIH4 mRNA (PMID 38245882)
- [the compound co-treated with RAF protein] results in increased expression of IYD mRNA (PMID 38245882)
- NFE2L2 protein promotes the reaction [the compound affects the expression of JCHAIN mRNA] (PMID 20133372)
- Curcumin inhibits the reaction [the compound results in increased phosphorylation of JUN protein] (PMID 26191140)
- METTL3 protein affects the reaction [the compound results in increased phosphorylation of JUN protein] (PMID 33660100)
- [the compound co-treated with RAF protein] results in increased expression of KDM2A mRNA (PMID 38245882)
- NFE2L2 protein promotes the reaction [the compound affects the expression of KIF2C mRNA] (PMID 20133372)
- [NLRP10 gene mutant form results in increased susceptibility to the compound] which results in decreased expression of KLRB1C protein (PMID 29501574)
- [the compound co-treated with RAF protein] results in increased expression of KNG1 mRNA (PMID 38245882)
- NFE2L2 protein promotes the reaction [the compound affects the expression of KRT85 mRNA] (PMID 20133372)
- NFE2L2 protein affects the reaction [the compound affects the expression of LAMA1 mRNA] (PMID 20133372)
- [the compound co-treated with RAF protein] results in decreased expression of LBH mRNA (PMID 38245882)
- [the compound co-treated with RAF protein] results in decreased expression of LDB2 mRNA (PMID 38245882)
- the compound promotes the reaction [LDLR protein affects the susceptibility to Dietary Fats] (PMID 22659316)
- [the compound promotes the reaction [LDLR protein affects the susceptibility to Dietary Fats]] which results in increased abundance of Cholesterol (PMID 22659316)
- NFE2L2 protein promotes the reaction [the compound affects the expression of LILRB4 mRNA] (PMID 20133372)
- [the compound co-treated with RAF protein] results in decreased expression of LIPG mRNA (PMID 38245882)
- [the compound co-treated with RAF protein] results in increased expression of LRG1 mRNA (PMID 38245882)
- [the compound co-treated with RAF protein] results in increased expression of LTC4S mRNA (PMID 38245882)
- [the compound co-treated with RAF protein] results in increased expression of MAL mRNA (PMID 38245882)
- [the compound co-treated with RAF protein] results in increased expression of MALT1 mRNA (PMID 38245882)
- [the compound co-treated with RAF protein] results in decreased expression of MAN1B1 mRNA (PMID 38245882)
- [chloroquine diphosphate co-treated with the compound] results in decreased expression of MAP1LC3B mRNA (PMID 27037187)
- [chloroquine diphosphate co-treated with the compound] results in decreased expression of MAP1LC3B protein (PMID 27037187)
- Curcumin inhibits the reaction [the compound results in increased phosphorylation of MAPK1 protein] (PMID 26191140)
- Particulate Matter promotes the reaction [the compound results in increased phosphorylation of MAPK1 protein] (PMID 22178768)
- the compound promotes the reaction [Particulate Matter results in increased phosphorylation of MAPK1 protein] (PMID 22178768)
- Curcumin inhibits the reaction [the compound results in increased phosphorylation of MAPK3 protein] (PMID 26191140)
- Particulate Matter promotes the reaction [the compound results in increased phosphorylation of MAPK3 protein] (PMID 22178768)
- the compound promotes the reaction [Particulate Matter results in increased phosphorylation of MAPK3 protein] (PMID 22178768)
- [the compound co-treated with RAF protein] results in increased expression of MARCO mRNA (PMID 38245882)
- [the compound co-treated with angiotensin I (1-7)] results in increased expression of MAS1 protein (PMID 28960804)
- [the compound co-treated with RAF protein] results in increased expression of MAT1A mRNA (PMID 38245882)
- [the compound co-treated with RAF protein] results in increased expression of MATCAP2 mRNA (PMID 38245882)
- [the compound co-treated with RAF protein] results in decreased expression of MAZ mRNA (PMID 38245882)
- NFE2L2 protein promotes the reaction [the compound affects the expression of MCOLN3 mRNA] (PMID 20133372)
- [the compound co-treated with RAF protein] results in increased expression of MCOLN3 mRNA (PMID 38245882)
- [the compound co-treated with RAF protein] results in increased expression of MEG3 mRNA (PMID 38245882)
- METTL3 protein affects the reaction [the compound results in increased expression of MIR93 mRNA] (PMID 33660100)
- METTL3 protein affects the reaction [the compound results in increased expression of MMP12 protein] (PMID 33660100)
- METTL3 protein affects the reaction [the compound results in increased expression of MMP9 protein] (PMID 33660100)
- MIAT affects the reaction [the compound results in increased expression of TGFB1 mRNA] (PMID 34953943)
- MIAT affects the reaction [the compound results in increased expression of TNF mRNA] (PMID 34953943)
- [the compound co-treated with RAF protein] results in decreased expression of MICAL2 mRNA (PMID 38245882)
- [the compound co-treated with RAF protein] results in decreased expression of MIR1224 mRNA (PMID 38245882)
- [the compound co-treated with RAF protein] results in increased expression of MIR125A mRNA (PMID 38245882)
- [the compound co-treated with RAF protein] results in increased expression of MIR127 mRNA (PMID 38245882)
- MIR150 mRNA inhibits the reaction [the compound results in increased expression of TNF protein] (PMID 29205062)
- [the compound co-treated with RAF protein] results in decreased expression of MIR150 mRNA (PMID 38245882)
- [the compound co-treated with RAF protein] results in decreased expression of MIR151 mRNA (PMID 38245882)

Compound: Tobacco Smoke Pollution (MeSH D014028)
